A drug

Properties:
* Formula: C12H9F3N2O2
* Exact mass: 270.0616
* Mol weight: 270.21

Efficacy:
* Anti-inflammatory, Immunomodulator, Dihydroorotate dehydrogenase inhibitor

Diseases:
* Multiple sclerosis

Targets:
* DHODH

Pathways of the targets:
* Pyrimidine metabolism (hsa00240)

Name of this drug: Teriflunomide (USAN)
KEGG drug D10172
Also called: Aubagio (TN)

Classification:
* Anatomical Therapeutic Chemical (ATC) classification > L ANTINEOPLASTIC AND IMMUNOMODULATING AGENTS > L04 IMMUNOSUPPRESSANTS > L04A IMMUNOSUPPRESSANTS > L04AK Dihydroorotate dehydrogenase (DHODH) inhibitors > L04AK02 Teriflunomide
* USP drug classification > Central Nervous System Agents > Multiple Sclerosis Agents > Teriflunomide
* Target-based classification of drugs > Enzymes > Oxidoreductases (EC1) > Dehydrogenases > DHODH
* New drug approvals in the USA [br08319.html] > New molecular entities and new therapeutic biological products
* New drug approvals in Europe [br08329.html] > European public assessment reports (EPAR) authorised medicine
* New drug approvals in the USA, Europe and Japan [br08328.html] > Approval dates by FDA, EMA and PMDA

Comment:
* Teriflunomide is the active metabolite of Leflunomide
* Treatment of multiple sclerosis
* ATC code: L04AK02
* Product: D10172<US>

Cross-references:
* CAS: 163451-81-8
* PubChem: 135626890
* PDB-CCD: A26[PDBj]
* LigandBox: D10172
